Caption: Expression analysis of genes in phenylpropanoid/benzenoid pathway of flowers at full-blooming stage of six cultivars. Red and blue represent a high and low FPKM value, respectively. The FPKM values were log10 transformed.
Paper: Comprehensive Analysis of Endogenous Volatile Compounds, Transcriptome, and Enzyme Activity Reveals PmCAD1 Involved in Cinnamyl Alcohol Synthesis in Prunus mume. Tengxun Zhang, et al. Front Plant Sci. 2022;13:820742. PMC8894765, F3
Pathway figure: Comprehensive Analysis of Endogenous Volatile Compounds, Transcriptome, and Enzyme Activity Reveals PmCAD1 Involved in Cinnamyl Alcohol Synthesis in Prunus mume
